# yccG

Organism: Bacillus subtilis 168
Source: DBTBS 4.1

Genes
Genes Synonyms Direction Genome position Function COG ID
yccG
- 294167..295123

 

Operon evidence: Northern blotting (1.0 kb transcript); downstream gene is on the opposite strand
Reference: BSORF

Promoters

No Data

Terminator

Terminator sequence Absolute position Position from stop codon Free energy [kcal/mol] Downstream of
AAAAACCTTGAAAAGCCTGGCTTTTCAAGGTTTTTTCCATTATGA
     >>>>>>>>>>>   <<<<<<<<<<<
294585..294609
-442..-418
-16.9
yccG
